Automatic matches of the figure's words to Homo sapiens gene names (unchecked): MR1, APC, CD28, CD80, TNF, IFNG
Automatic matches of the figure's words to Mus musculus gene names (unchecked): Mr1, Apc, Cd28, Cd80, Tnf, Ifng, oh

Caption: (A) MR1-dependent MAIT cell activation. TCR-dependent MAIT cell activation involving MR1-mediated presentation of antigen. MAIT cell co-stimulation can occur by CD28-CD80/86 interactions and by cytokines from the APC in response to the pathogen, including the inflammatory cytokine response to TLR ligands. (B) MR1-independent MAIT cell activation. TCR-independent (cytokine-dependent) MAIT cell activation requires the action of multiple cytokines, which can be generated in response to the phagocytosis of bacteria and/or viruses, and TLR ligands. (C) Formation of the prototypical MR1-dependent MAIT cell agonist, 5-OP-RU (1), occurs in situ from the reaction of 5-A-RU (2), an intermediate in the riboflavin biosynthesis pathway, and methylglyoxal (MG, 3), a by-product of glycolysis
Paper: Targeting the MR1-MAIT Cell Axis for Vaccination Against Infectious Disease. Mattie S. M. Timmer, et al. Vaccines (Basel). 2026 Feb;14(2). PMC12944834, F1
Pathway figure: MR1-dependent MAIT cell activation
